4-Demethylwyosine in tRNA(Phe) (cpd31280) in ModelSEED biochemistry

formula C23H28N5O20P3R2, charge -4, mass 0.0

Synonyms: imG-14 in tRNA(Phe)

KEGG C20691

Formed in:
- S-Adenosyl-L-methionine + Pyruvate + rRNA containing N1-methylguanine <=> H2O + CO2 + L-Methionine + 5'-Deoxyadenosine + 4-Demethylwyosine in tRNA(Phe) (rxn40321, EC 4.1.3.44)
Consumed in:
- S-Adenosyl-L-methionine + 4-Demethylwyosine in tRNA(Phe) <=> H+ + 5-Methylthioadenosine + 7-[(3S)-3-Amino-3-carboxypropyl]-4-demethylwyosine in tRNA(Phe) (rxn40361, EC 2.5.1.114)